Organism: Homo sapiens
Source: CollecTRI2
Regulator class: transcription cofactor
Content: signed links from curated resources and from text mining of abstracts (ExTRI2); counts in brackets are statements of an increase or a decrease

Activated targets (3):
- ITGA6 (integrin subunit alpha 6): ExTRI2 (3 up, 0 down); PMID 34968869
- ITGB1 (integrin subunit beta 1): ExTRI2 (3 up, 0 down); PMID 34968869
- JUN (Jun proto-oncogene, AP-1 transcription factor subunit): ExTRI2; PMID 2216454

Targets with no sign in the literature, given a positive sign by the database's default rules (2):
- TP53 (tumor protein p53): ExTRI2; PMID 12161427
- SIN3A (SIN3 transcription regulator family member A): ExTRI2; PMID 12391155, 11390640

Regulator: PHF12 (PHD finger protein 12)
